Reaction: H(+) + cycloeucalenone + NADPH = cycloeucalenol + NADP(+)
Mass and charge balanced.

The same reaction in each source database:
- KEGG: Cycloeucalenone + NADPH + H+ <=> Cycloeucalenol + NADP+
- MetaCyc: cycloeucalenol + NADP+ <= cycloeucalenone + NADPH + H+
- ModelSEED: NADPH + H+ + 3H,19H-cyclopropa[9,10]cyclopenta[a]phenanthrene = NADP + Cycloeucalenol

Names: cycloeucalenol:NADP+ 3-oxidoreductase; RXN-11929.c; 3beta-hydroxysteroid 3-dehydrogenase
EC numbers: 1.1.1.-; 1.1.1.270 (3beta-hydroxysteroid 3-dehydrogenase)
Source identifiers: KEGG R12399, MetaCyc RXN-11929, ModelSEED rxn22240
MetaNetX MNXR117231
